Reactions and enzymes of one metabolic pathway
- S-methyl-5-thioribose-1-phosphate isomerase (EC 5.3.1.23) [Homo sapiens MRI1; Mus musculus Mri1; Saccharomyces cerevisiae S288C MRI1; Arabidopsis thaliana At2g05830; Bacillus subtilis subsp. subtilis str. 168 mtnA]: S-methyl-5-thio-alpha-D-ribose 1-phosphate = S-methyl-5-thio-D-ribulose 1-phosphate
   note: natural substrates
   ids: KEGG R04420; MetaCyc 5.3.1.23-RXN; BRENDA BR230,BS1040
- cystathionine gamma-synthase (EC 2.5.1.48) [Saccharomyces cerevisiae S288C STR2, YML082W; Escherichia coli K-12 metB]; O-acetylhomoserine aminocarboxypropyltransferase (EC 2.5.1.49) [Saccharomyces cerevisiae S288C MET17, HSU1]: O-acetyl-L-homoserine + methanethiol = L-methionine + acetate
   note: natural substrates
   ids: KEGG R00651; MetaCyc O-ACETYLHOMOSERINE-THIOL-LYASE-RXN; BRENDA BR47497
-  (EC 1.1.1): (2-methylsulfanyl)ethanol + NAD+ = (2-methylsulfanyl)acetaldehyde + NADH + H+
   note: natural substrates
   ids: MetaCyc RXN-21319
-  (EC 1.18.98.M1): (2-methylsulfanyl)ethanol + reduced ferredoxin [iron-sulfur] cluster + H+ = ethene + methanethiol + H2O + oxidized ferredoxin [iron-sulfur] cluster
   note: During the DHAP-ethylene shunt type m ethionine salvage pathway, |FRAME: CPD-7677| is converted to ethene and an unknown organo-sulfur intermediate, which is subsequently converted to |FRAME: CPD-7671| |CITS: [29636438]|; natural substrates, generic, protein
   ids: MetaCyc RXN-21320
- 5-deoxyribulose 1-phosphate aldolase (EC 4.1.2.62): S-methyl-5-thio-D-ribulose 1-phosphate = dihydroxyacetone phosphate + (2-methylthio)acetaldehyde
   note: natural substrates
   ids: MetaCyc RXN-21318; BRENDA BR53089,BS454641
Gene names in square brackets are Swiss-Prot proteins with that EC number.

Pathway: S-methyl-5-thio-alpha-D-ribose 1-phosphate degradation III (MetaCyc pathway; reactions matched in BKMS-react)